Cim1p is a mitochondrial matrix protein that determines mtDNA copy number
GO-CAM causal activity model. Organism: Saccharomyces cerevisiae S288C.

Activities:
1. activity of CIM1 [genetic interaction, mutant phenotype: PMID 37850632]
   part of: negative regulation of mitochondrial DNA metabolic process [PMID 37850632]

2. DNA binding, enabled by CIM1 [sequence similarity: PMID 37850632]
Other statements:
- CIM1 (located in mitochondrial matrix) [direct assay: PMID 37850632]

Gene products: CIM1